Enzyme: 1,2-dihydroxy-6-methylcyclohexa-3,5-dienecarboxylate dehydrogenase
EC 1.3.1.68
Class: Oxidoreductases > Acting on the CH-CH group of donors > With NAD+ or NADP+ as acceptor
Systematic name: 1,2-dihydroxy-6-methylcyclohexa-3,5-dienecarboxylate:NAD+ oxidoreductase (decarboxylating)

## Reaction
  1,2-dihydroxy-6-methylcyclohexa-3,5-dienecarboxylate + NAD+ = 3-methylcatechol + NADH + CO2

## Reactions in KEGG
  1,2-Dihydroxy-6-methylcyclohexa-3,5-dienecarboxylate + NAD+ <=> 2,3-Dihydroxytoluene + NADH + CO2 + H+ (R05314)

## Substrates
  1,2-dihydroxy-6-methylcyclohexa-3,5-dienecarboxylate; NAD+

## Products
  3-methylcatechol; NADH; CO2

## Pathways
  Xylene degradation (map00622)
  Metabolic pathways (map01100)
  Microbial metabolism in diverse environments (map01120)

## Comment
  Involved in the o-xylene degradation pathway in bacteria.

## History
  EC 1.3.1.68 created 2000

## References
  Higson FK and Focht DD. Degradation of 2-methylbenzoic acid by Pseudomonas cepacia MB2. Appl Environ Microbiol 58:194-200 (1992) PMID:1371658
